Measured equilibrium constants and enthalpies of enzyme-catalysed reactions
L-lysine(aq) = (3S)-3,6-diaminohexanoate(aq)
  Moss M.; Frey P.A.; J. Biol. Chem.; 262 14859 (1987). Method: chromatography and radioactivity. Buffer: potassium phosphate (0.04 mol dm-3).
  - K' 5.3, T 303.15 K, pH 7.7, rating C
L-lysine(aq) = (3S)-3,6-diaminohexanoate(aq)
  Chirpich T.P.; Zappia V.; Costilow R.N.; Barker H.A.; J. Biol. Chem.; 245 1778 (1970). Method: radioactivity. Buffer: Tris (0.025 mol dm-3) + HCl.
  - K' 6.7, T 310.15 K, pH 7.8, rating B

Thermodynamics of the reactions of lysine 2,3-aminomutase (EC 5.4.3.2), NIST TECRDB.